Regulon: MetJ regulon
Species: Aeromonas hydrophila subsp. hydrophila ATCC 7966
Database: RegPrecise 3
Biological process: Methionine metabolism; Methionine biosynthesis
Effector: S-adenosylmethionine
Regulator family: MetJ
Regulator locus tag: AHA_0588
Regulog: MetJ - Psychromonadaceae/Aeromonadales
Regulator type: Transcription factor
Regulation mode: repressor
Size: 18 genes in 14 operons
Method: comparative genomics reconstruction; positions are relative to the first gene's start codon

Regulated operons:
- metK. Site: GGACGTCC-(0)-AGATGTAG at -90 (score 5.2). Genes: metK (AHA_3124): S-adenosylmethionine synthetase (EC 2.5.1.6).
- metA. Sites: AGGCTTCT-(0)-GGATGTCC at -50 (score 5.8); GGATGTCC-(0)-AGACATAT at -42 (score 5.6). Genes: metA (AHA_0489): Homoserine O-succinyltransferase (EC 2.3.1.46).
- metH. Sites: AGACAGAT-(0)-AGACGGCT at -87 (score 6.1); AGACGGCT-(0)-AGATTTCC at -79 (score 6). Genes: metH (AHA_0432): 5-methyltetrahydrofolate--homocysteine methyltransferase (EC 2.1.1.13).
- metF. Sites: AGACGTTT-(0)-AGACGTCC at -67 (score 7.5); AGACGTCC-(0)-AAACATCC at -59 (score 6.9). Genes: metF (AHA_3949): 5,10-methylenetetrahydrofolate reductase (EC 1.5.1.20).
- btuB. Site: AGAAATCT-(0)-GGATGGCT at -266 (score 6.1). Genes: btuB (AHA_0074): TonB-dependent outer membrane transporter for vitamin B12.
- metN-metI-metQ. Sites: AGACGTCT-(0)-AGATGTAT at -150 (score 7.2); GGCCATCC-(0)-AGACATCT at -118 (score 6.6). Genes: metN (AHA_0915): Methionine ABC transporter ATP-binding protein; metI (AHA_0914): Methionine ABC transporter permease protein; metQ (AHA_0913): Methionine ABC transporter substrate-binding protein.
- mmuM-mmuP. Sites: GGCATTCT-(0)-AGCCGTCT at -89 (score 5.9); AGCCGTCT-(0)-AGATGTTT at -81 (score 7.2). Genes: mmuM (AHA_2807): Homocysteine S-methyltransferase (EC 2.1.1.10); mmuP (AHA_2806): S-methylmethionine transporter.
- metJ. Sites: ACACCTCT-(0)-AGACGTCT at -97 (score 7.1); AGACGTCT-(0)-AAATGGCT at -89 (score 7.3). Genes: metJ (AHA_0588): S-adenosylmethionine-responsive transcriptional repressor MetJ.
- metB-metL. Sites: AGCCATTT-(0)-AGACGTCT at -135 (score 7.4); AGACGTCT-(0)-AGAGGTGT at -127 (score 6.6). Genes: metB (AHA_0589): Cystathionine gamma-synthase (EC 2.5.1.48); metL (AHA_0590): Aspartokinase (EC 2.7.2.4) / Homoserine dehydrogenase (EC 1.1.1.3).
- metE. Sites: GGATGTGT-(0)-AAACATCT at -63 (score 6.1); AAACATCT-(0)-GGATGGCT at -55 (score 6.2). Genes: metE (AHA_1956): 5-methyltetrahydropteroyltriglutamate--homocysteine methyltransferase (EC 2.1.1.14).
- metR. Sites: AGCCATCC-(0)-AGATGTTT at -134 (score 6.4); AGATGTTT-(0)-ACACATCC at -126 (score 6). Genes: metR (AHA_1955): Homocysteine-responsive transcriptional regulator of methionine metabolism, LysR family.
- metQ2. Site: AGCCGTTT-(0)-GGATGGCT at -86 (score 6.4). Genes: metQ2 (AHA_2685): Methionine ABC transporter substrate-binding protein.
- metY. Site: GGACGTCT-(0)-ATCCATCT at -54 (score 6.6). Genes: metY (AHA_0506): O-acetylhomoserine sulfhydrylase (EC 2.5.1.49) / O-succinylhomoserine sulfhydrylase (EC 2.5.1.48).
- metT. Site: ATCCATCT-(0)-GGACGGCT at -138 (score 6.3). Genes: metT (AHA_2726): Methionine transporter MetT, NhaC antiporter family.
